Complex: CTCF-SMAD3-SMAD4 complex
Species: Homo sapiens
Database: CORUM
Description: The authors demonstrated that TGF-beta increases APP gene transcription in NHAs (normal human astrocytes) through activation of the proximal APP promoter domain, (-488) base pairs (bp) relative to the transcription start site (+1). In the presence of TGF-beta stimulation, Smads 3 and 4 specifically associated with the CTCF-APBbeta complex, likely enhancing APP gene transcription.
Functions: DNA binding; nucleus; regulation of DNA-templated transcription; transforming growth factor beta receptor signaling pathway; regulation of RNA biosynthetic process
Cell line: normal human astrocytes (NHAs)
Purification: electrophoretic mobility shift assay
Reference: PMID 12099698

Subunits (3):
- SMAD4 (SMAD family member 4): Mothers against decapentaplegic homolog 4
- SMAD3 (SMAD family member 3): Mothers against decapentaplegic homolog 3
- CTCF (CCCTC-binding factor): Transcriptional repressor CTCF
